MNXR119724: reaction in the MetaNetX namespace

Reaction: S-adenosyl-L-homocysteine + L-leucyl-blasticidin S + H(+) = S-adenosyl-L-methionine + L-leucyl-demethyl-blasticidin S
Mass and charge balanced.
Compounds:
- S-adenosyl-L-homocysteine (MNXM1102167; chebi:57856), C14H20N6O5S, charge 0, SMILES NC1=NC=NC2=C1N=CN2[C@@H]1O[C@H](CSCC[C@H]([NH3+])C(=O)[O-])[C@@H](O)[C@H]1O
- L-leucyl-blasticidin S (MNXM148313; metacycM:CPD-17168), C23H38N9O6, charge 1, SMILES CC(C)C[C@H]([NH3+])C(=O)N[C@@H](CCN(C)C(N)=[NH2+])CC(=O)N[C@H]1C=C[C@H](N2C=CC(N)=NC2=O)O[C@@H]1C(=O)[O-]
- H(+) (MNXM1; mnx:PROTON), H, charge 1, SMILES [H+]
- S-adenosyl-L-methionine (MNXM1363767; chebi:59789), C15H23N6O5S, charge 1, SMILES C[S+](CC[C@H]([NH3+])C(=O)[O-])C[C@H]1O[C@@H](N2C=NC3=C2N=CN=C3N)[C@H](O)[C@@H]1O
- L-leucyl-demethyl-blasticidin S (MNXM148314; metacycM:CPD-17169), C22H36N9O6, charge 1, SMILES CC(C)C[C@H]([NH3+])C(=O)N[C@@H](CCNC(N)=[NH2+])CC(=O)N[C@H]1C=C[C@H](N2C=CC(N)=NC2=O)O[C@@H]1C(=O)[O-]
EC numbers: 2.1.1

The same reaction in each source database:
- MetaCyc RXN-15936: S-adenosyl-L-methionine + L-leucyl-demethyl-blasticidin S => L-leucyl-blasticidin S + S-adenosyl-L-homocysteine + H+
- ModelSEED rxn47331: S-Adenosyl-L-methionine + L-leucyl-demethyl-blasticidin S = S-Adenosyl-homocysteine + H+ + L-leucyl-blasticidin S
